7,9,12-Decaketide intermediate 1 (cpd19595) in ModelSEED biochemistry

formula C20H20O10RS, charge -1; SMILES *SC(=O)CC(=O)CC(=O)CC1(O)CC(=O)[CH-]C(=O)C1C(=O)CC(=O)CC(=O)CC(C)=O

KEGG C18330

Formed in:
- 3,5,7,9,11,13,15,17,19-Nonaoxo-eicosanoyl-[acp] <=> H+ + 7,9,12-Decaketide intermediate 1 (rxn16120)
Consumed in:
- NADPH + 2 H+ + 7,9,12-Decaketide intermediate 1 <=> NADP + 7,9,12-Decaketide intermediate 2 (rxn16123, EC 1.1.1.-)